Organism: Bos taurus
Source: CORUM 5.0

Subunits:
- CDK5
- CDK5R1

Complex: CDK5-CDK5R1 complex